Regulator: N-hydroxy-2-[4-[[(1-methyl-3-indolyl)methylamino]methyl]-1-piperidinyl]-5-pyrimidinecarboxamide
Type: chemical
Organism: Homo sapiens
Identifier: CHEBI:94771

Targets:
N-hydroxy-2-[4-[[(1-methyl-3-indolyl)methylamino]methyl]-1-piperidinyl]-5-pyrimidinecarboxamide (chemical) down-regulates HDAC1 by chemical inhibition. Other